KIF4A (Homo sapiens): relations recorded in PhosphoSitePlus

KIF4A has its phosphorylation controlled by AURKA [PMID 18669648, 19691289, 20068231, 20363803, 20736484, 20860994 and 19 more]; AURKB [PMID 16565220, 16964243, 18212344, 18452278, 18669648, 19276368 and 40 more]; CDK1 [PMID 16565220, 19413330, 21712546, 23749302, 24719451, 27251275 and 1 more]; PRKAA1 [PMID 16565220, 16964243, 18212344, 18452278, 18669648, 19276368 and 36 more].